Data on one enzyme class from the literature (BRENDA) (part 21 of 24)

Enzyme: EC 2.7.11.24: mitogen-activated protein kinase.
Names used:
- MAP kinase p38alpha is a member of the MAP kinase family; Mus musculus [Zhang 2008]
- MPK2 belogs to the C1 subgroup of MAP kinases; Pisum sativum [Ortiz-Masia 2008]
- MPK2 is a member of the mitogen-activated protein kinase, MAPK, family; Echinococcus multilocularis [Gelmedin 2008]
- p39 MAPK is a member of the mitogen-activated protein kinase, MAPK, family; Echinococcus multilocularis [Gelmedin 2008]
- the enzyme belongs to the MAPK superfamily of enzymes; Mus musculus, Homo sapiens, Rattus norvegicus, Sus scrofa, Oryctolagus cuniculus, Canis lupus familiaris [Ravingerova 2003]
- 47-kD MBP-phosphorylated protein; Solanum lycopersicum [Ding 2018]
- At2g43790; Arabidopsis thaliana [Han 2014]
- ATMPK1; Arabidopsis thaliana [Mizoguchi 1994]
- ATMPK2; Arabidopsis thaliana [Mizoguchi 1994]
- BMK1; Homo sapiens, Mammalia [Lee 1995, Edmunds 2004]
- c-Jun amino-terminal kinase; Mus musculus [Heinrichsdorff 2008]
- c-Jun N-terminal kinase; Homo sapiens, Mus musculus, Rattus norvegicus, Bos taurus, Mammalia [Wilsbacher 2006, Lee 2008a, Chen 2008, Abidi 2008, Chang 2009, Pocivavsek 2009, Yanti 2009, Humphries 2009, De 2009a, De 2010, Lin 2009, Zhou 2009, Hanajiri 2009, De 2009b, Ohba 2009, Chai 2009, Choi 2015]
- c-jun N-terminal kinase 1; Homo sapiens, Mus musculus, Mammalia [Shin 2009, Yao 2009, Kamenecka 2009]
- c-Jun N-terminal kinase 2; Homo sapiens [Shaw 2008, Humphries 2009]
- c-Jun N-terminal kinase 3; Rattus norvegicus, Homo sapiens [Buckley 2004, Humphries 2009, Shin 2009, Kamenecka 2009]
- c-Jun NH2-terminal kinase; Homo sapiens [Sakurai 2016]
- c-jun NH2-terminal MAPK; Homo sapiens [Binet 2008]
- C493C.10; Caenorhabditis elegans [Andrusiak 2016]
- C493C.10 (gene and protein name); Caenorhabditis elegans [Andrusiak 2016]
- cell division control protein 7; Schizosaccharomyces pombe [Wood 2002]
- CsFUS3; Bipolaris sorokiniana [Leng 2015]
- CsHOG1; Bipolaris sorokiniana [Leng 2015]
- CsSLT2; Bipolaris sorokiniana [Leng 2015]
- D-p38b; Drosophila melanogaster [Adachi-Yamada 1999]
- DJNK; Drosophila melanogaster [Sluss 1996]
- Dp38; Drosophila melanogaster [Han 1998b]
- ERK; Homo sapiens, Mus musculus, vertebrata, Danio rerio, Xenopus sp., Rattus norvegicus, Arabidopsis thaliana [Biondi 2003, Matsuura 2005, Otsuka 2005, Torii 2004, Fitzgerald 2003, Murphy 2006, Lee 2008a, Abidi 2008, Vikram 2010, Xiao 2015, Ma 2014, Kohoutova 2015]
- ERK 1/2; Rattus norvegicus [Hamel 2008]
- ERK1; Rattus norvegicus, eukaryota, Homo sapiens, Gallus gallus, Mammalia, Mus musculus, Sus scrofa, Oryctolagus cuniculus, Canis lupus familiaris, synthetic construct, Lymnaea stagnalis, Biomphalaria glabrata, Ovis aries [Boulton 1991a, Hunter 1995, Adams 2001, Boulton 1990, Ratner 2001, Werry 2005, Royo 2004, Lee 2005, Shimo 2005, Edmunds 2004, Ravingerova 2003, Fernandes 2007, Zelck 2007, Murphy 2006, Chen 2008, Liu 2008b, Sakurai 2016, Choi 2015, Ni 2015]
- ERK1-MAP kinase; Rattus norvegicus [Marquardt 1992]
- ERK1/2; Gallus gallus, Rattus norvegicus, Mus musculus, Homo sapiens, Pinctada fucata [Lewthwaite 2006, Kawasaki 2008, Binet 2008, Chang 2009, Chen 2010, Yanti 2009, Daouti 2009, Chung 2009, Beretta 2009, Fahrenholz 2009, Lizarraga-Mollinedo 2010, Onali 2010, Blaha 2010, Ma 2014, Zhang 2018, Qin 2018]
- ERK1/2 mitogen-activated protein kinase; Rattus norvegicus [Stamboulian 2010]
- ERK1b; Rattus norvegicus [Yung 2000]
- ERK2; eukaryota, Mus musculus, Homo sapiens, Rattus norvegicus, Gallus gallus, Mammalia, Sus scrofa, Oryctolagus cuniculus, Canis lupus familiaris, Lymnaea stagnalis, Biomphalaria glabrata, Ovis aries [Hunter 1995, Adams Joseph 2003, Adams 2001, Bain 2003, Ratner 2001, Werry 2005, Royo 2004, Matsuura 2005, Lee 2005, Buckley 2004, Shimo 2005, Edmunds 2004, Ravingerova 2003, Wilsbacher 2006, Zelck 2007, Murphy 2006, Chen 2008, Liu 2008b, Li 2010, Aronov 2009, Sakurai 2016, Bardwell 2015, Choi 2015, Ni 2015]
- ERK3; Homo sapiens, Mus musculus, Rattus norvegicus [Meloche 1996, Turgeon 2000, Bind 2004]
- extracellular regulated kinase; Mus musculus, Homo sapiens [Lee 2008a, Liu 2008b, Abidi 2008]
- extracellular regulated kinase-2; eukaryota [Adams Joseph 2003]
- extracellular signal-regulated kinase; Rattus norvegicus, Xenopus sp., Homo sapiens [Murphy 2006, Choi 2015]
- extracellular signal-regulated kinase 1; Rattus norvegicus, Candida albicans, Dictyostelium discoideum, Homo sapiens [Boulton 1990, Whiteway 1992, Gaskins 1994, Chen 2008, Sakurai 2016]
- extracellular signal-regulated kinase 1/2; Homo sapiens, Rattus norvegicus, Pinctada fucata [Beretta 2009, Lizarraga-Mollinedo 2010, Onali 2010, Zhang 2018]
- extracellular signal-regulated kinase 2; Rattus norvegicus, Homo sapiens [Buckley 2004, Chen 2008, Li 2010, Aronov 2009, Xiao 2015, Sakurai 2016]
- extracellular signal-regulated kinases-1/2; Homo sapiens [Binet 2008]
- extracellular signal-related kinase; Homo sapiens [Chang 2009]
- extracellular-regulated kinase; Rattus norvegicus [Lee 2005, Vikram 2010]
- extracellular-regulated kinase-1; eukaryota [Adams 2001]
- extracellular-regulated kinase-2; eukaryota [Adams 2001]
- extracellular-signal regulated kinase 1; Lymnaea stagnalis, Biomphalaria glabrata [Zelck 2007]
- extracellular-signal regulated kinase 2; Lymnaea stagnalis, Biomphalaria glabrata [Zelck 2007]
- extracellular-signal-regulated protein kinase 3; Mus musculus [Ershler 1993, Turgeon 2000]
- FOIG_09199; Fusarium oxysporum f. sp. cubense [Ding 2015]
- FoSlt2; Fusarium oxysporum f. sp. cubense [Ding 2015]
- Fus3; eukaryota, Saccharomyces cerevisiae [Hunter 1995, Zhu 2000, Schwartz 2004, Bashor 2008]
- Fus3p; Saccharomyces cerevisiae [Edmunds 2004]
- glycogen synthase kinase-3; Rattus norvegicus [Lizarraga-Mollinedo 2010]
- Gpmk1 MAP kinase; Fusarium graminearum [Jenczmionka 2005]
- GSK3; Rattus norvegicus [Lizarraga-Mollinedo 2010]
- Hog1; Saccharomyces cerevisiae [Zhu 2000, Schwartz 2004, Westfall 2006, Hao 2008]
- Hog1p; Saccharomyces cerevisiae [Edmunds 2004]
- JNK; Homo sapiens, Rattus norvegicus, Mus musculus, Sus scrofa, Oryctolagus cuniculus, Canis lupus familiaris, Lymnaea stagnalis, Biomphalaria glabrata, Bos taurus, Mammalia [Biondi 2003, Lee 2005, Ravingerova 2003, Zelck 2007, Lee 2008a, Heinrichsdorff 2008, Chen 2008, Abidi 2008, Binet 2008, Chang 2009, Pocivavsek 2009, Yanti 2009, Humphries 2009, De 2009a, De 2010, Lin 2009, Zhou 2009, Hanajiri 2009, De 2009b, Chai 2009, Sakurai 2016]
- JNK 2; Homo sapiens [Shaw 2008]
- JNK-1; Caenorhabditis elegans, Mus musculus [Wolf 2007, Kawasaki 2008, Andrusiak 2016]
- JNK-2; Mus musculus [Kawasaki 2008]
- JNK-3; Mus musculus [Kawasaki 2008]
- JNK/SAPK1c; Homo sapiens [Bain 2003]
- JNK1; Homo sapiens, Mammalia, Mus musculus, Rattus norvegicus [Derijard 1994, Edmunds 2004, Abidi 2008, Chen 2010, Humphries 2009, Shin 2009, Yao 2009, Kamenecka 2009, Choi 2015]
- JNK1/2; Rattus norvegicus, Homo sapiens [Lizarraga-Mollinedo 2010, Qin 2018]
- JNK1alpha1; Homo sapiens [Bardwell 2015]
- JNK2; Homo sapiens, Mammalia, Mus musculus [Sluss 1994, Edmunds 2004, Fitzgerald 2003, Abidi 2008, Humphries 2009]
- JNK2alpha2; Homo sapiens [Bardwell 2015]
- JNK3; Rattus norvegicus, Mammalia, Mus musculus, Homo sapiens [Buckley 2004, Edmunds 2004, Fitzgerald 2003, Humphries 2009, Shin 2009, Kamenecka 2009]
- JNKb; Cyprinus carpio [Hashimoto 1997]
- JUN N-terminal kinase 1/2; Rattus norvegicus [Lizarraga-Mollinedo 2010]
- Jun-amino-terminal kinase; Drosophila melanogaster [Riesgo-Escovar 1997, Riesgo-Escovar 1996]
- kgb-1; Caenorhabditis elegans [Andrusiak 2016]
- kgb-1 (kinase and GLH-binding); Caenorhabditis elegans [Andrusiak 2016]
- kgb-2; Caenorhabditis elegans [Andrusiak 2016]
- Kss1; eukaryota, Saccharomyces cerevisiae [Hunter 1995, Schwartz 2004, Hao 2008]
- Kss1p; Saccharomyces cerevisiae [Edmunds 2004]
- MaMPK; Musa acuminata [Asif 2014]
- MAP ERK 1/2 kinase; Rattus norvegicus [Hamel 2008]
- MAP kinase; eukaryota, Xenopus laevis, Saccharomyces cerevisiae, Rattus norvegicus, Mus musculus, vertebrata, Homo sapiens, Mesocricetus auratus, Gallus gallus, Mammalia, Echinococcus multilocularis, Caenorhabditis elegans, Solanum peruvianum, Zea mays, Bos taurus, Musa acuminata, Fusarium oxysporum f. sp. cubense, Bipolaris sorokiniana, Nicotiana tabacum [Hunter 1995, Adams 2001, Posada 1992, Posada 1991, Gotoh 1991, Schwartz 2004, Royo 2004, Matsuura 2005, Otsuka 2005, Sater 2003, Lee 2005, Torii 2004, Sigoillot 2005, Shimo 2005, Edmunds 2004, Uddin 2004, Zhao 2006, Hedrick 2006, Spiliotis 2006, Wolf 2007, Tao 2007, Montalban 2008, Zhang 2008, Hao 2008, Bashor 2008]

References:
[Boulton 1991a] Boulton, T.G.; Gregory, J.S.; Cobb, M.H. Purification and properties of extracellular signal-regulated kinase 1, an insulin-stimulated microtubule-associated protein 2 kinase (1991), Biochemistry, 30, 278-286.
[Hunter 1995] Hunter, T. Protein kinases and phosphatases: the yin and yang of protein phosphorylation and signaling (1995), Cell, 80, 225-236.
[Adams Joseph 2003] Adams Joseph, A. Activation loop phosphorylation and catalysis in protein kinases: is there functional evidence for the autoinhibitor model? (2003), Biochemistry, 42, 601-607.
[Adams 2001] Adams, J.A. Kinetic and catalytic mechanisms of protein kinases (2001), Chem. Rev., 101, 2271-2290.
[Wood 2002] Wood, V.; Gwilliam, R.; Rajandream, M.A.; Lyne, M.; Lyne, R.; et al. The genome sequence of Schizosaccharomyces pombe (2002), Nature, 415, 871-880.
[Ershler 1993] Ershler, M.; Nagorskaya, T.V.; Visser, J.W.; Belyavsky, A.V. Novel CDC2-related protein kinases produced in murine hematopoietic stem cells (1993), Gene, 124, 305-306.
[Hashimoto 1997] Hashimoto, H.; Matsuo, Y.; Yokoyama, Y.; Toyohara, H.; Sakaguchi, M. Structure and expression of carp mitogen-activated protein kinases homologous to mammalian JNK/SAPK (1997), J. Biochem., 122, 381-386.
[Adachi-Yamada 1999] Adachi-Yamada, T.; Nakamura, M.; Irie, K.; Tomoyasu, Y.; Sano, Y.; Mori, E.; Goto, S.; Ueno, N.; Nishida, Y.; Matsumoto, K. P38 mitogen-activated protein kinase can be involved in transforming growth factor beta superfamily signal transduction in Drosophila wing morphogenesis (1999), Mol. Cell. Biol., 19, 2322-2329.
[Han 1998b] Han, S.J.; Choi, K.Y.; Brey, P.T.; Lee, W.J. Molecular cloning and characterization of a Drosophila p38 mitogen-activated protein kinase (1998), J. Biol. Chem., 273, 369-374.
[Yung 2000] Yung, Y.; Yao, Z.; Hanoch, T.; Seger, R. ERK1b, a 46-kDa ERK isoform that is differentially regulated by MEK (2000), J. Biol. Chem., 275, 15799-15808.
[Marquardt 1992] Marquardt, B.; Stabel, S. Sequence of a rat cDNA encoding the ERK1-MAP kinase (1992), Gene, 120, 297-299.
[Boulton 1990] Boulton, T.G.; Yancopoulos, G.D.; Gregory, J.S.; Slaughter, C.; Moomaw, C.; Hsu, J.; Cobb, M.H. An insulin-stimulated protein kinase similar to yeast kinases involved in cell cycle control (1990), Science, 249, 64-67.
[Posada 1992] Posada, J.; Cooper, J.A. Requirements for phosphorylation of MAP kinase during meiosis in Xenopus oocytes (1992), Science, 255, 212-215.
[Posada 1991] Posada, J.; Sanghera, J.; Pelech, S.; Aebersold, R.; Cooper, J.A. Tyrosine phosphorylation and activation of homologous protein kinases during oocyte maturation and mitogenic activation of fibroblasts (1991), Mol. Cell. Biol., 11, 2517-2528.
[Gotoh 1991] Gotoh, Y.; Moriyama, K.; Matsuda, S.; Okumura, E.; Kishimoto, T.; Kawasaki, H.; Suzuki, K.; Yahara, I.; Sakai, H.; Nishida, E. Xenopus M phase MAP kinase: isolation of its cDNA and activation by MPF (1991), EMBO J., 10, 2661-2668.
[Whiteway 1992] Whiteway, M.; Dignard, D.; Thomas, D.Y. Dominant negative selection of heterologous genes: isolation of Candida albicans genes that interfere with Saccharomyces cerevisiae mating factor-induced cell cycle arrest (1992), Proc. Natl. Acad. Sci. USA, 89, 9410-9414.
[Gaskins 1994] Gaskins, C.; Maeda, M.; Firtel, R.A. Identification and functional analysis of a developmentally regulated extracellular signal-regulated kinase gene in Dictyostelium discoideum (1994), Mol. Cell. Biol., 14, 6996-7012.
[Derijard 1994] Derijard, B.; Hibi, M.; Wu, I.H.; Barrett, T.; Su, B.; Deng, T.; Karin, M.; Davis, R.J. JNK1: a protein kinase stimulated by UV light and Ha-Ras that binds and phosphorylates the c-Jun activation domain (1994), Cell, 76, 1025-1037.
[Sluss 1994] Sluss, H.K.; Barrett, T.; Derijard, B.; Davis, R.J. Signal transduction by tumor necrosis factor mediated by JNK protein kinases (1994), Mol. Cell. Biol., 14, 8376-8384.
[Riesgo-Escovar 1997] Riesgo-Escovar, J.R.; Hafen, E. Drosophila Jun kinase regulates expression of decapentaplegic via the ETS-domain protein Aop and the AP-1 transcription factor DJun during dorsal closure (1997), Genes Dev., 11, 1717-1727.
[Sluss 1996] Sluss, H.K.; Han, Z.; Barrett, T.; Davis, R.J.; Ip, Y.T. A JNK signal transduction pathway that mediates morphogenesis and an immune response in Drosophila (1996), Genes Dev., 10, 2745-2758.
[Riesgo-Escovar 1996] Riesgo-Escovar, J.R.; Jenni, M.; Fritz, A.; Hafen, E. The Drosophila Jun-N-terminal kinase is required for cell morphogenesis but not for DJun-dependent cell fate specification in the eye (1996), Genes Dev., 10, 2759-2768.
[Lee 1995] Lee, J.D.; Ulevitch, R.J.; Han, J. Primary structure of BMK1: a new mammalian map kinase (1995), Biochem. Biophys. Res. Commun., 213, 715-724.
[Meloche 1996] Meloche, S.; Beatty, B.G.; Pellerin, J. Primary structure, expression and chromosomal locus of a human homolog of rat ERK3 (1996), Oncogene, 13, 1575-1579.
[Mizoguchi 1994] Mizoguchi, T.; Gotoh, Y.; Nishida, E.; Yamaguchi-Shinozaki, K.; Hayashida, N.; Iwasaki, T.; Kamada, H.; Shinozaki, K. Characterization of two cDNAs that encode MAP kinase homologues in Arabidopsis thaliana and analysis of the possible role of auxin in activating such kinase activities in cultured cells (1994), Plant J., 5, 111-122.
[Turgeon 2000] Turgeon, B.; Saba-El-Leil, M.K.; Meloche, S. Cloning and characterization of mouse extracellular-signal-regulated protein kinase 3 as a unique gene product of 100 kDa (2000), Biochem. J., 346, 169-175.
[Bain 2003] Bain, J.; McLauchlan, H.; Elliott, M.; Cohen, P. The specificities of protein kinase inhibitors: an update (2003), Biochem. J., 371, 199-204.
[Biondi 2003] Biondi, R.M.; Nebreda, A.R. Signalling specificity of Ser/Thr protein kinases through docking-site-mediated interactions (2003), Biochem. J., 372, 1-13.
[Ratner 2001] Ratner, A.J.; Bryan, R.; Weber, A.; Nguyen, S.; Barnes, D.; Pitt, A.; Gelber, S.; Cheung, A.; Prince, A. Cystic fibrosis pathogens activate Ca2+-dependent mitogen-activated protein kinases signaling pathways in airway epithelial cells (2001), J. Biol. Chem., 276, 19267-19275.
[Werry 2005] Werry, T.D.; Gregory, K.J.; Sexton, P.M.; Christopoulos, A. Characterization of serotonin 5-HT2C receptor signaling to extracellular signal-regulated kinases 1 and 2 (2005), J. Neurochem., 93, 1603-1615.
[Zhu 2000] Zhu, H.; Klemic, J.F.; Chang, S.; Bertone, P.; Casamayor, A.; Klemic, K.G.; Smith, D.; Gerstein, M.; Reed, M.A.; Snyder, M. Analysis of yeast protein kinases using protein chips (2000), Nat. Genet., 26, 283-289.
[Schwartz 2004] Schwartz, M.A.; Madhani, H.D. Principles of MAP kinase signaling specificity in Saccharomyces cerevisiae (2004), Annu. Rev. Genet., 38, 725-748.
[Royo 2004] Royo, M.; Daubner, S.C.; Fitzpatrick, P.F. Specificity of the MAP kinase ERK2 for phosphorylation of tyrosine hydroxylase (2004), Arch. Biochem. Biophys., 423, 247-252.
[Matsuura 2005] Matsuura, I.; Wang, G.; He, D.; Liu, F. Identification and characterization of ERK MAP kinase phosphorylation sites in Smad3 (2005), Biochemistry, 44, 12546-12553.
[Otsuka 2005] Otsuka, M.; Goto, K.; Tsuchiya, S.; Aramaki, Y. Phosphatidylserine-specific receptor contributes to TGF-beta production in macrophages through a MAP kinase, ERK (2005), Biol. Pharm. Bull., 28, 1707-1710.
[Jenczmionka 2005] Jenczmionka, N.J.; Schafer, W. The Gpmk1 MAP kinase of Fusarium graminearum regulates the induction of specific secreted enzymes (2005), Curr. Genet., 47, 29-36.
[Sater 2003] Sater, A.K.; El-Hodiri, H.M.; Goswami, M.; Alexander, T.B.; Al-Sheikh, O.; Etkin, L.D.; Akif Uzman, J. Evidence for antagonism of BMP-4 signals by MAP kinase during Xenopus axis determination and neural specification (2003), Differentiation, 71, 434-444.
[Lee 2005] Lee, J.Y.; Yu, B.P.; Chung, H.Y. Activation mechanisms of endothelial NF-kappaB, IKK, and MAP kinase by tert-butyl hydroperoxide (2005), Free Radic. Res., 39, 399-409.
[Torii 2004] Torii, S.; Nakayama, K.; Yamamoto, T.; Nishida, E. Regulatory mechanisms and function of ERK MAP kinases (2004), J. Biochem., 136, 557-561.
[Buckley 2004] Buckley, C.T.; Sekiya, F.; Kim, Y.J.; Rhee, S.G.; Caldwell, K.K. Identification of phospholipase C-gamma1 as a mitogen-activated protein kinase substrate (2004), J. Biol. Chem., 279, 41807-41814.
[Sigoillot 2005] Sigoillot, F.D.; Kotsis, D.H.; Serre, V.; Sigoillot, S.M.; Evans, D.R.; Guy, H.I. Nuclear localization and mitogen-activated protein kinase phosphorylation of the multifunctional protein CAD (2005), J. Biol. Chem., 280, 25611-25620.
[Shimo 2005] Shimo, T.; Koyama, E.; Sugito, H.; Wu, C.; Shimo, S.; Pacifici, M. Retinoid signaling regulates CTGF expression in hypertrophic chondrocytes with differential involvement of MAP kinases (2005), J. Bone Miner. Res., 20, 867-877.
[Edmunds 2004] Edmunds, J.W.; Mahadevan, L.C. MAP kinases as structural adaptors and enzymatic activators in transcription complexes (2004), J. Cell Sci., 117, 3715-3723.
[Bind 2004] Bind, E.; Kleyner, Y.; Skowronska-Krawczyk, D.; Bien, E.; Dynlacht, B.D.; Sanchez, I. A novel mechanism for mitogen-activated protein kinase localization (2004), Mol. Biol. Cell, 15, 4457-4466.
[Ravingerova 2003] Ravingerova, T.; Barancik, M.; Strniskova, M. Mitogen-activated protein kinases: a new therapeutic target in cardiac pathology (2003), Mol. Cell. Biochem., 247, 127-138.
[Fitzgerald 2003] Fitzgerald, C.E.; Patel, S.B.; Becker, J.W.; Cameron, P.M.; Zaller, D.; Pikounis, V.B.; O'Keefe, S.J.; Scapin, G. Structural basis for p38alpha MAP kinase quinazolinone and pyridol-pyrimidine inhibitor specificity (2003), Nat. Struct. Biol., 10, 764-769.
[Uddin 2004] Uddin, S.; Ah-Kang, J.; Ulaszek, J.; Mahmud, D.; Wickrema, A. Differentiation stage-specific activation of p38 mitogen-activated protein kinase isoforms in primary human erythroid cells (2004), Proc. Natl. Acad. Sci. USA, 101, 147-152.
[Fernandes 2007] Fernandes, N.; Bailey, D.E.; Vanvranken, D.L.; Allbritton, N.L. Use of docking peptides to design modular substrates with high efficiency for mitogen-activated protein kinase extracellular signal-regulated kinase (2007), ACS Chem. Biol., 2, 665-673.
[Wilsbacher 2006] Wilsbacher, J.L.; Juang, Y.C.; Khokhlatchev, A.V.; Gallagher, E.; Binns, D.; Goldsmith, E.J.; Cobb, M.H. Characterization of mitogen-activated protein kinase (MAPK) dimers (2006), Biochemistry, 45, 13175-13182.
[Zhao 2006] Zhao, Y.; Chen, R.H. Mps1 phosphorylation by MAP kinase is required for kinetochore localization of spindle-checkpoint proteins (2006), Curr. Biol., 16, 1764-1769.
[Zelck 2007] Zelck, U.E.; Gege, B.E.; Schmid, S. Specific inhibitors of mitogen-activated protein kinase and PI3-K pathways impair immune responses by hemocytes of trematode intermediate host snails (2007), Dev. Comp. Immunol., 31, 321-331.
[Westfall 2006] Westfall, P.J.; Thorner, J. Analysis of mitogen-activated protein kinase signaling specificity in response to hyperosmotic stress: use of an analog-sensitive HOG1 allele (2006), Eukaryot. Cell, 5, 1215-1228.
[Hedrick 2006] Hedrick, M.N.; Olson, C.M.; Conze, D.B.; Bates, T.C.; Rincon, M.; Anguita, J. Control of Borrelia burgdorferi-specific CD4+-T-cell effector function by interleukin-12- and T-cell receptor-induced p38 mitogen-activated protein kinase activity (2006), Infect. Immun., 74, 5713-5717.
[Spiliotis 2006] Spiliotis, M.; Konrad, C.; Gelmedin, V.; Tappe, D.; Brueckner, S.; Moesch, H.U.; Brehm, K. Characterisation of EmMPK1, an ERK-like MAP kinase from Echinococcus multilocularis which is activated in response to human epidermal growth factor (2006), Int. J. Parasitol., 36, 1097-1112.
[Lewthwaite 2006] Lewthwaite, J.C.; Bastow, E.R.; Lamb, K.J.; Blenis, J.; Wheeler-Jones, C.P.; Pitsillides, A.A. A specific mechanomodulatory role for p38 MAPK in embryonic joint articular surface cell MEK-ERK pathway regulation (2006), J. Biol. Chem., 281, 11011-11018.
[Wolf 2007] Wolf, M.; Nunes, F.; Henkel, A.; Heinick, A.; Paul, R.J. The MAP kinase JNK-1 of Caenorhabditis elegans: Location, activation, and influences over temperature-dependent insulin-like signaling, stress responses, and fitness (2007), J. Cell. Physiol., 214, 721-729.
[Tao 2007] Tao, X.; Tong, L. Crystal structure of the MAP kinase binding domain and the catalytic domain of human MKP5 (2007), Protein Sci., 16, 880-886.
[Murphy 2006] Murphy, L.O.; Blenis, J. MAPK signal specificity: the right place at the right time (2006), Trends Biochem. Sci., 31, 268-275.
[Kawasaki 2008] Kawasaki, T.; Choudhry, M.A.; Schwacha, M.G.; Fujimi, S.; Lederer, J.A.; Bland, K.I.; Chaudry, I.H. Trauma-hemorrhage inhibits splenic dendritic cell proinflammatory cytokine production via a mitogen-activated protein kinase process (2008), Am. J. Physiol. Cell Physiol., 294, C754-C764.
[Gelmedin 2008] Gelmedin, V.; Caballero-Gamiz, R.; Brehm, K. Characterization and inhibition of a p38-like mitogen-activated protein kinase (MAPK) from Echinococcus multilocularis: antiparasitic activities of p38 MAPK inhibitors (2008), Biochem. Pharmacol., 76, 1068-1081.
[Montalban 2008] Montalban, A.G.; Boman, E.; Chang, C.D.; Ceide, S.C.; Dahl, R.; Dalesandro, D.; Delaet, N.G.; Erb, E.; Gibbs, A.; Kahl, J.; Kessler, L.; Lundstroem, J.; Miller, S.; Nakanishi, H.; Roberts, E.; Saiah, E.; Sullivan, R.; Wang, Z.; Larson, C.J. Reverse alpha-ketoamide-based p38 MAP kinase inhibitors (2008), Bioorg. Med. Chem. Lett., 18, 5456-5459.
[Lee 2008a] Lee, P.Y.; Tsai, P.S.; Huang, Y.H.; Huang, C.J. Inhibition of toll-like receptor-4, nuclear factor-kappaB and mitogen-activated protein kinase by lignocaine may involve voltage-sensitive sodium channels (2008), Clin. Exp. Pharmacol. Physiol., 35, 1052-1058.
[Heinrichsdorff 2008] Heinrichsdorff, J.; Luedde, T.; Perdiguero, E.; Nebreda, A.R.; Pasparakis, M. p38alpha MAPK inhibits JNK activation and collaborates with IkappaB kinase 2 to prevent endotoxin-induced liver failure (2008), EMBO Rep., 9, 1048-1054.
[Chen 2008] Chen, L.; Liu, L.; Huang, S. Cadmium activates the mitogen-activated protein kinase (MAPK) pathway via induction of reactive oxygen species and inhibition of protein phosphatases 2A and 5 (2008), Free Radic. Biol. Med., 45, 1035-1044.
[Liu 2008b] Liu, W.; Liang, Q.; Balzar, S.; Wenzel, S.; Gorska, M.; Alam, R. Cell-specific activation profile of extracellular signal-regulated kinase 1/2, Jun N-terminal kinase, and p38 mitogen-activated protein kinases in asthmatic airways (2008), J. Allergy Clin. Immunol., 121, 893-902.e2.
[Zhang 2008] Zhang, Y.Y.; Mei, Z.Q.; Wu, J.W.; Wang, Z.X. Enzymatic activity and substrate specificity of mitogen-activated protein kinase p38alpha in different phosphorylation states (2008), J. Biol. Chem., 283, 26591-26601.
[Hao 2008] Hao, N.; Zeng, Y.; Elston, T.C.; Dohlman, H.G. Control of MAP kinase specificity by feedback phosphorylation of a shared adaptor protein Ste50 (2008), J. Biol. Chem., 283, 33798-33802.
[Abidi 2008] Abidi, P.; Zhang, H.; Zaidi, S.M.; Shen, W.J.; Leers-Sucheta, S.; Cortez, Y.; Han, J.; Azhar, S. Oxidative stress-induced inhibition of adrenal steroidogenesis requires participation of p38 mitogen-activated protein kinase signaling pathway (2008), J. Endocrinol., 198, 193-207.
[Binet 2008] Binet, F.; Girard, D. Novel human neutrophil agonistic properties of arsenic trioxide: involvement of p38 mitogen-activated protein kinase and/or c-jun NH2-terminal MAPK but not extracellular signal-regulated kinases-1/2 (2008), J. Leukoc. Biol., 84, 1613-1622.
[Shaw 2008] Shaw, D.; Wang, S.M.; Villasenor, A.G.; Tsing, S.; Walter, D.; Browner, M.F.; Barnett, J.; Kuglstatter, A. The crystal structure of JNK2 reveals conformational flexibility in the MAP kinase insert and indicates its involvement in the regulation of catalytic activity (2008), J. Mol. Biol., 383, 885-893.
[Ortiz-Masia 2008] Ortiz-Masia, D.; Perez-Amador, M.A.; Carbonell, P.; Aniento, F.; Carbonell, J.; Marcote, M.J. Characterization of PsMPK2, the first C1 subgroup MAP kinase from pea (Pisum sativum L.) (2008), Planta, 227, 1333-1342.
[Bashor 2008] Bashor, C.J.; Helman, N.C.; Yan, S.; Lim, W.A. Using engineered scaffold interactions to reshape MAP kinase pathway signaling dynamics (2008), Science, 319, 1539-1543.
[Hamel 2008] Hamel, M.G.; Ajmo, J.M.; Leonardo, C.C.; Zuo, F.; Sandy, J.D.; Gottschall, P.E. Multimodal signaling by the ADAMTSs (a disintegrin and metalloproteinase with thrombospondin motifs) promotes neurite extension (2008), Exp. Neurol., 210, 428-440.
[Chang 2009] Chang, C.H.; Yu, F.Y.; Wang, L.T.; Lin, Y.S.; Liu, B.H. Activation of ERK and JNK signaling pathways by mycotoxin citrinin in human cells (2009), Toxicol. Appl. Pharmacol., 237, 281-287.
[Chen 2010] Chen, B.; Ma, Y.; Meng, R.; Xiong, Z.; Zhang, C.; Chen, G.; Zhang, A.; Dong, Y. MG132, a proteasome inhibitor, attenuates pressure-overload-induced cardiac hypertrophy in rats by modulation of mitogen-activated protein kinase signals (2010), Acta Biochim. Biophys. Sin. (Shanghai), 42, 253-258.
[Pocivavsek 2009] Pocivavsek, A.; Rebeck, G.W. Inhibition of c-Jun N-terminal kinase increases apoE expression in vitro and in vivo (2009), Biochem. Biophys. Res. Commun., 387, 516-520.
[Li 2010] Li, F.; Ruan, H.; Fan, C.; Zeng, B.; Wang, C.; Wang, X. Efficient inhibition of the formation of joint adhesions by ERK2 small interfering RNAs (2010), Biochem. Biophys. Res. Commun., 391, 795-799.
[Yanti 2009] Yanti, H.K.; Lee, M.; Kim, D.; Hwang, J.K. Inhibitory effect of panduratin A on c-Jun N-terminal kinase and activator protein-1 signaling involved in Porphyromonas gingivalis supernatant-stimulated matrix metalloproteinase-9 expression in human oral epidermoid cells (2009), Biol. Pharm. Bull., 32, 1770-1775.
[Humphries 2009] Humphries, P.S.; Lafontaine, J.A.; Agree, C.S.; Alexander, D.; Chen, P.; Do, Q.Q.; Li, L.Y.; Lunney, E.A.; Rajapakse, R.J.; Siegel, K.; Timofeevski, S.L.; Wang, T.; Wilhite, D.M. Synthesis and SAR of 4-substituted-2-aminopyrimidines as novel c-Jun N-terminal kinase (JNK) inhibitors (2009), Bioorg. Med. Chem. Lett., 19, 2099-2102.
[Shin 2009] Shin, Y.; Chen, W.; Habel, J.; Duckett, D.; Ling, Y.Y.; Koenig, M.; He, Y.; Vojkovsky, T.; LoGrasso, P.; Kamenecka, T.M. Synthesis and SAR of piperazine amides as novel c-jun N-terminal kinase (JNK) inhibitors (2009), Bioorg. Med. Chem. Lett., 19, 3344-3347.
[De 2009a] De, S.K.; Chen, L.H.; Stebbins, J.L.; Machleidt, T.; Riel-Mehan, M.; Dahl, R.; Chen, V.; Yuan, H.; Barile, E.; Emdadi, A.; Murphy, R.; Pellecchia, M. Discovery of 2-(5-nitrothiazol-2-ylthio)benzo[d]thiazoles as novel c-Jun N-terminal kinase inhibitors (2009), Bioorg. Med. Chem., 17, 2712-2717.
[De 2010] De, S.K.; Chen, V.; Stebbins, J.L.; Chen, L.H.; Cellitti, J.F.; Machleidt, T.; Barile, E.; Riel-Mehan, M.; Dahl, R.; Yang, L.; Emdadi, A.; Murphy, R.; Pellecchia, M. Synthesis and optimization of thiadiazole derivatives as a novel class of substrate competitive c-Jun N-terminal kinase inhibitors (2010), Bioorg. Med. Chem., 18, 590-596.
[Daouti 2009] Daouti, S.; Wang, H.; Li, W.H.; Higgins, B.; Kolinsky, K.; Packman, K.; Specian, A.; Kong, N.; Huby, N.; Wen, Y.; Xiang, Q.; Podlaski, F.J.; He, Y.; Fotouhi, N.; Heimbrook, D.; Niu, H. Characterization of a novel mitogen-activated protein kinase kinase 1/2 inhibitor with a unique mechanism of action for cancer therapy (2009), Cancer Res., 69, 1924-1932.
[Lin 2009] Lin, H.Y.; Shen, S.C.; Lin, C.W.; Wu, M.S.; Chen, Y.C. Cobalt protoporphyrin inhibition of lipopolysaccharide or lipoteichoic acid-induced nitric oxide production via blocking c-Jun N-terminal kinase activation and nitric oxide enzyme activity (2009), Chem. Biol. Interact., 180, 202-210.
[Chung 2009] Chung, E.J.; Brown, A.P.; Asano, H.; Mandler, M.; Burgan, W.E.; Carter, D.; Camphausen, K.; Citrin, D. In vitro and in vivo radiosensitization with AZD6244 (ARRY-142886), an inhibitor of mitogen-activated protein kinase/extracellular signal-regulated kinase 1/2 kinase (2009), Clin. Cancer Res., 15, 3050-3057.
[Beretta 2009] Beretta, F.; Bassani, S.; Binda, E.; Verpelli, C.; Bello, L.; Galli, R.; Passafaro, M. The GluR2 subunit inhibits proliferation by inactivating Src-MAPK signalling and induces apoptosis by means of caspase 3/6-dependent activation in glioma cells (2009), Eur. J. Neurosci., 30, 25-34.
[Zhou 2009] Zhou, C.H.; Wu, X.H.; Wu, Y.Q. Nobiletin, a dietary phytochemical, inhibits vascular smooth muscle cells proliferation via calcium-mediated c-Jun N-terminal kinases pathway (2009), Eur. J. Pharmacol., 615, 55-60.
[Fahrenholz 2009] Fahrenholz, M.; Real, R.; Kueken, A.; Saxena, A.; Orzechowski, H.D. Single low-dose administration of pharmacological inhibitor of mitogen-activated ERK kinase to the adventitia of the injured rat carotid artery suppresses neointima formation and inhibits nuclear ERK signaling (2009), Eur. J. Pharmacol., 617, 90-96.
[Yao 2009] Yao, K.; Cho, Y.Y.; Bode, A.M.; Vummenthala, A.; Park, J.G.; Liu, K.; Pang, Y.P.; Dong, Z. A selective small-molecule inhibitor of c-Jun N-terminal kinase 1 (2009), FEBS Lett., 583, 2208-2212.
[Kamenecka 2009] Kamenecka, T.; Habel, J.; Duckett, D.; Chen, W.; Ling, Y.Y.; Frackowiak, B.; Jiang, R.; Shin, Y.; Song, X.; LoGrasso, P. Structure-activity relationships and X-ray structures describing the selectivity of aminopyrazole inhibitors for c-Jun N-terminal kinase 3 (JNK3) over p38 (2009), J. Biol. Chem., 284, 12853-12861.
[Hanajiri 2009] Hanajiri, K.; Mitsui, H.; Maruyama, T.; Hashimoto, N.; Sata, M.; Omata, M. Echographic detection of diethylnitrosamine-induced liver tumors in rats and the effect of the intratumoral injection of an inhibitor of c-Jun N-terminal kinase (2009), J. Gastroenterol. Hepatol., 24, 866-871.
[De 2009b] De, S.K.; Stebbins, J.L.; Chen, L.H.; Riel-Mehan, M.; Machleidt, T.; Dahl, R.; Yuan, H.; Emdadi, A.; Barile, E.; Chen, V.; Murphy, R.; Pellecchia, M. Design, synthesis, and structure-activity relationship of substrate competitive, selective, and in vivo active triazole and thiadiazole inhibitors of the c-Jun N-terminal kinase (2009), J. Med. Chem., 52, 1943-1952.
[Aronov 2009] Aronov, A.M.; Tang, Q.; Martinez-Botella, G.; Bemis, G.W.; Cao, J.; Chen, G.; Ewing, N.P.; Ford, P.J.; Germann, U.A.; Green, J.; Hale, M.R.; Jacobs, M.; Janetka, J.W.; Maltais, F.; Markland, W.; Namchuk, M.N.; Nanthakumar, S.; Poondru, S.; Straub, J.; ter Haar, E.; Xie, X. Structure-guided design of potent and selective pyrimidylpyrrole inhibitors of extracellular signal-regulated kinase (ERK) using conformational control (2009), J. Med. Chem., 52, 6362-6368.
[Lizarraga-Mollinedo 2010] Lizarraga-Mollinedo, E.; Fernandez-Millan, E.; de Miguel-Santos, L.; Martinez-Honduvilla, C.J.; Alvarez, C.; Escriva, F. Early undernutrition increases glycogen content and reduces the activated forms of GSK3, AMPK, p38 MAPK, and JNK in the cerebral cortex of suckling rats (2010), J. Neurochem., 112, 123-133.
[Ohba 2009] Ohba, S.; Hirose, Y.; Kawase, T.; Sano, H. Inhibition of c-Jun N-terminal kinase enhances temozolomide-induced cytotoxicity in human glioma cells (2009), J. Neurooncol., 95, 307-316.
[Stamboulian 2010] Stamboulian, S.; Choi, J.S.; Ahn, H.S.; Chang, Y.W.; Tyrrell, L.; Black, J.A.; Waxman, S.G.; Dib-Hajj, S.D. ERK1/2 mitogen-activated protein kinase phosphorylates sodium channel Na(v)1.7 and alters its gating properties (2010), J. Neurosci., 30, 1637-1647.
[Onali 2010] Onali, P.; Dedoni, S.; Olianas, M.C. Direct agonist activity of tricyclic antidepressants at distinct opioid receptor subtypes (2010), J. Pharmacol. Exp. Ther., 332, 255-265.
[Chai 2009] Chai, B.; Li, J.Y.; Zhang, W.; Wang, H.; Mulholland, M.W. Melanocortin-4 receptor activation inhibits c-Jun N-terminal kinase activity and promotes insulin signaling (2009), Peptides, 30, 1098-1104.
[Vikram 2010] Vikram, A.; Jena, G.B.; Ramarao, P. Increased cell proliferation and contractility of prostate in insulin resistant rats: linking hyperinsulinemia with benign prostate hyperplasia (2010), Prostate, 70, 79-89.
[Blaha 2010] Blaha, L.; Babica, P.; Hilscherova, K.; Upham, B.L. Inhibition of gap-junctional intercellular communication and activation of mitogen-activated protein kinases by cyanobacterial extracts--indications of novel tumor-promoting cyanotoxins? (2010), Toxicon, 55, 126-134.
[Xiao 2015] Xiao, Y.; Warner, L.R.; Latham, M.P.; Ahn, N.G.; Pardi, A. Structure-based assignment of Ile, Leu, and Val methyl groups in the active and inactive forms of the mitogen-activated protein kinase extracellular signal-regulated kinase 2 (2015), Biochemistry, 54, 4307-4319.
[Sakurai 2016] Sakurai, T.; Yoshiga, D.; Ariyoshi, W.; Okinaga, T.; Kiyomiya, H.; Furuta, J.; Yoshioka, I.; Tominaga, K.; Nishihara, T. Essential role of mitogen-activated protein kinases in IL-17A-induced MMP-3 expression in human synovial sarcoma cells (2016), BMC Res. Notes, 9, 68.
[Asif 2014] Asif, M.; Lakhwani, D.; Pathak, S.; Bhambhani, S.; Bag, S.; Trivedi, P. Genome-wide identification and expression analysis of the mitogen-activated protein kinase gene family from banana suggest involvement of specific members in different stages of fruit ripening (2014), Funct. Integr. Genomics, 14, 161-175.
[Ma 2014] Ma, B.; Wells, A. The mitogen-activated protein (MAP) kinases p38 and extracellular signal-regulated kinase (ERK) are involved in hepatocyte-mediated phenotypic switching in prostate cancer cells (2014), J. Biol. Chem., 289, 11153-11161.
[Bardwell 2015] Bardwell, A.J.; Bardwell, L. Two hydrophobic residues can determine the specificity of mitogen-activated protein kinase docking interactions (2015), J. Biol. Chem., 290, 26661-26674.
[Andrusiak 2016] Andrusiak, M.G.; Jin, Y. Context specificity of stress-activated mitogen-activated protein (MAP) kinase signaling: the story as told by Caenorhabditis elegans (2016), J. Biol. Chem., 291, 7796-7804.
[Han 2014] Han, S.; Wang, C.; Wang, W.; Jiang, J. Mitogen-activated protein kinase 6 controls root growth in Arabidopsis by modulating Ca2+-based Na+ flux in root cell under salt stress (2014), J. Plant Physiol., 171, 26-34.
[Choi 2015] Choi, Y.H.; Yang, D.J.; Kulkarni, A.; Moh, S.H.; Kim, K.W. Mycosporine-like amino acids promote wound healing through focal adhesion kinase (FAK) and mitogen-activated protein kinases (MAP kinases) signaling pathway in keratinocytes (2015), Mar. Drugs, 13, 7055-7066.
[Kohoutova 2015] Kohoutova, L.; Kourova, H.; Nagy, S.K.; Volc, J.; Halada, P.; Meszaros, T.; Meskiene, I.; Boegre, L.; Binarova, P. The Arabidopsis mitogen-activated protein kinase 6 is associated with gamma-tubulin on microtubules, phosphorylates EB1c and maintains spindle orientation under nitrosative stress (2015), New Phytol., 207, 1061-1074.
[Ni 2015] Ni, H.; Sheng, X.; Cui, X.; Gu, M.; Liu, Y.; Qi, X.; Xing, S.; Guo, Y. Epidermal growth factor-mediated mitogen-activated protein kinase3/1 pathway is conducive to in vitro maturation of sheep oocytes (2015), PLoS ONE, 10, e0120418.
[Ding 2015] Ding, Z.; Li, M.; Sun, F.; Xi, P.; Sun, L.; Zhang, L.; Jiang, Z. Mitogen-activated protein kinases are associated with the regulation of physiological traits and virulence in Fusarium oxysporum f. sp. cubense (2015), PLoS ONE, 10, e0122634.
[Leng 2015] Leng, Y.; Zhong, S. The role of Mitogen-Activated Protein (MAP) kinase signaling components in the fungal development, stress response and virulence of the fungal cereal pathogen Bipolaris sorokiniana (2015), PLoS ONE, 10, e0128291.
[Zhang 2018] Zhang, H.; Ou, Z.; Xu, M.; Huang, X.; Liu, W.; Shi, Y.; He, M. Molecular cloning and characterization of a putative mitogen-activated protein kinase (Erk1/2) gene Involvement in mantle immunity of Pinctada fucata (2018), Fish Shellfish Immunol., 80, 63-70 .
[Qin 2018] Qin, W.; Li, S.; Miao, Y.; Shi, Q.; Wang, Y.; Li, J.; Chen, Z.; Wang, J.; Ling, C. Triptolide induces mitochondrial apoptosis through modulating dual specificity phosphatase 1/mitogen-activated protein kinases cascade in osteosarcoma cells (2018), Neoplasma, 65, 21-33 .
[Ding 2018] Ding, H.; He, J.; Wu, Y.; Wu, X.; Ge, C.; Wang, Y.; Zhong, S.; Peiter, E.; Liang, J.; Xu, W. The tomato mitogen-activated protein kinase SlMPK1 is as a negative regulator of the high-temperature stress response (2018), Plant Physiol., 177, 633-651 .